Organism: Homo sapiens
Assembly: Heterodimer

Components:
1. BCL2L11 (Bcl-2-like protein 11, UniProt O43521), 1 copy
2. MCL1 (Induced myeloid leukemia cell differentiation protein Mcl-1, UniProt Q07820-1), 1 copy

PDB structures: 3KJ0, 3KJ2, 3KJ1
Evidence: physical interaction evidence used in manual assertion (ECO:0000353); intact:EBI-1003476
References: PMID 18209102, PMID 20066663

Complex: MCL-1-BIM complex
Complex Portal accession: CPX-481
Also called: MCL1-BIM complex; BCL2L11-MCL-1 complex

An apoptotic regulatory complex where pro-apoptotic, BH3 domain-containing BCL2L11 can inhibit anti-apoptotic MCL1 and vice versa.

Properties: buried surface area: 2600 A^2. May form heterooctamers.

Gene Ontology: regulation of apoptotic process (GO:0042981); Bcl-2 family protein complex (GO:0097136)